Mechanistic diagram illustrating the detrimental effects of TRMT10C in the nucleus under hypoxic conditions via m1A modification
De-succinylation-induced accumulation of TRMT10C in the nucleus plays a detrimental role in coronary microembolization via its m1A modification function. Chen-Kai Hu, et al. Int J Biol Sci. 2025;21(7). PMC12080399, F11

Mechanistic diagram illustrating the detrimental effects of TRMT10C in the nucleus under hypoxic conditions via m1A modification. CPT1A is a succinyltransferase responsible for protein succinylation. The reduction in CPT1A and succinyl-CoA levels inhibits the succinylation of TRMT10C in cardiomyocytes during CME. This suppression of TRMT10C succinylation enhances its binding to KPNA4, facilitating the transport of TRMT10C from the cytoplasm to the nucleus instead of to the mitochondria. In the nucleus, TRMT10C promotes the decay of TAFAZZIN and NLRX1 through m1A modification. The reduction of TAFAZZIN and NLRX1 is associated with impaired mitophagy, which may lead to increased apoptosis and reactive oxygen species (ROS) production. Additionally, the decrease in TAFAZZIN and NLRX1 facilitates the activation of inflammatory signaling pathways, such as NF-κB and NLRP3. The reduced levels of NLRX1 promote the interaction between ASC and NLRP3, thereby activating the NLRP3 signaling pathway and inducing the production of inflammatory factors

Automatic matches of the figure's words to Homo sapiens gene names (unchecked): TRMT10C, CPT1A, KPNA4, TAFAZZIN, YTHDF2, NLRX1, NLRP3
